A compound

## Properties
* Formula: C17H19NO4
* Exact mass: 301.1314
* Mol weight: 301.34

## Classification
* Narcotics and psychotropics in Japan [br08308.html] > Narcotics by Control Act Article 2 Table 1 (76 substances)

The compound described above: Morphine N-oxide
KEGG compound C11786

## Cross-references
* CAS: 639-46-3
* PubChem: 13950
* NIKKAJI: J6.930B
